Regulon: MetR regulon
Organism: Shewanella oneidensis MR-1
Source: RegPrecise 3
Regulator type: Transcription factor
Regulation mode: activator (repressor)
Size: 7 genes in 6 operons
Method: comparative genomics reconstruction; positions are relative to the first gene's start codon
Biological process: Methionine biosynthesis
Effector: Homocysteine
Regulator family: LysR
Regulator locus tag: SO0817
Regulog: MetR - Shewanellaceae

Regulated operons:
Operon metR
  Sites: CCGAATTGATTTCAA at -48 (score 4.3); ATGAGCGAAATTCAC at -26 (score 4.4)
  metR (SO0817): Homocysteine-responsive transcriptional regulator of methionine metabolism, LysR family
Operon glyA
  Site: TTGAGGTGCATTCAA at -120 (score 4.3)
  glyA (SO3471): Serine hydroxymethyltransferase (EC 2.1.2.1)
Operon ilvI-ilvH
  Sites: ATGAAATTGTCTCAA at -243 (score 4.5); TTGAAATGTGTTCTT at -203 (score 3.9)
  ilvI (SO2279): Acetolactate synthase large subunit (EC 2.2.1.6)
  ilvH (SO2278): Acetolactate synthase small subunit (EC 2.2.1.6)
Operon metC
  Site: TTGAGGCAAACTCAT at -110 (score 4.3)
  metC (SO2191): Cystathionine beta-lyase (EC 4.4.1.8)
Operon luxS
  Site: ATGAGATGATTTCAT at -120 (score 4.8)
  luxS (SO1101): S-ribosylhomocysteine lyase (EC 4.4.1.21) / Autoinducer-2 production protein LuxS
Operon metE
  Sites: GTGAATTTCGCTCAT at -188 (score 4.4); TTGAAATCAATTCGG at -166 (score 4.3)
  metE (SO0818): 5-methyltetrahydropteroyltriglutamate--homocysteine methyltransferase (EC 2.1.1.14)
